RHBDF1: pathway-derived functional interactions
Reactome functional interaction network. Organism: Homo sapiens.

- RHBDF1 is acted on by [expression control] JUN.